Carvedilol
Sus scrofa, Comparative Toxicogenomics Database, MeSH D000077261

Carvedilol results in decreased expression of mRNA:
- CDH5, CTNNB1, JUP (PMID 16824628)

Carvedilol results in increased expression of protein:
- CDH5, CTNNB1, JUP (PMID 16824628)

Carvedilol results in decreased expression of protein:
- EDN1 (PMID 18840580)

Interactions in context:
- Glyburide inhibits the reaction [Carvedilol results in decreased expression of EDN1 protein] (PMID 18840580)

Effects on cell and tissue processes:
- Carvedilol results in decreased membrane lipid catabolic process, in Heart (PMID 1440712)
- Carvedilol results in decreased membrane lipid catabolic process, in Myocardium, Membranes (PMID 8104241)
